Reproducibility Workflow Diagram
Multipath: An R Package to Generate Integrated Reproducible Pathway Models. Zaynab Hammoud, et al. Biology (Basel). 2020 Dec;9(12):483. PMC7766416, Figure 1

Reproducibility Workflow Diagram. The diagram shows the steps that have to be followed to generate reproducible multilayer pathway models. The Signaling by Wnt pathway was used as an example.
